ASL (Homo sapiens): relations recorded in Recon X
The pairs below are inferred automatically from reactions and complexes. Any citations are for those, not for the pair itself.

ASL catalyses a step that follows the step catalysed by ADSL [PMID 1302001, 2004782, 3463959, 11747432, 12408190]; FAH [PMID 3463959, 11747432, 12408190]; FASN [PMID 3463959, 4424886, 4441366, 5099217, 8329439, 10585886 and 5 more]; FH [PMID 3463959, 11747432, 12408190]; GATM [PMID 3463959, 8547310, 11747432, 12408190]; HACD1 [PMID 3463959, 8602861, 8661012, 10395894, 10721716, 11747432 and 2 more]; HACD2 [PMID 3463959, 8602861, 8661012, 10395894, 10721716, 11747432 and 2 more]; SLC25A10 [PMID 3463959, 3587497, 4441366, 11747432, 12408190, 14598172]; SLC25A15 [PMID 3463959, 11747432, 12408190, 14598172]; SLC25A2 [PMID 3463959, 11747432, 12408190, 14598172]; SLC38A4 [PMID 1348489, 3463959, 7534987, 8954799, 11342143, 11414754 and 6 more]; SLC3A2 [PMID 3463959, 11747432, 12408190, 14770310]; SLC6A14 [PMID 3463959, 11133652, 11747432, 12408190, 12719981, 18195088]; SLC7A1 [PMID 1348489, 3463959, 7534987, 8954799, 11342143, 11414754 and 6 more]; SLC7A2 [PMID 1348489, 3463959, 7534987, 8954799, 11342143, 11414754 and 6 more]; SLC7A3 [PMID 1348489, 3463959, 7534987, 8954799, 11342143, 11414754 and 6 more]; SLC7A5 [PMID 3463959, 11747432, 12408190, 14770309, 14770310]; SLC7A6 [PMID 3463959, 11747432, 12408190, 14770309, 14770310]; SUOX [PMID 3463959, 7515853, 11125020, 11747432, 12408190].
ASL catalyses a step that precedes the step catalysed by ARG1 [PMID 1008818, 2241902, 2263616, 2515788, 3463959, 6784763 and 5 more]; FASN [PMID 3463959, 4424886, 4441366, 5099217, 8329439, 10585886 and 5 more]; FH [PMID 409634, 3463959, 6784763, 11747432, 12408190]; GATM [PMID 3463959, 3800397, 6784763, 8547310, 11747432, 12408190]; NOS3 [PMID 2263616, 3463959, 6784763, 7515611, 7526779, 7545544 and 12 more]; SLC25A10 [PMID 3463959, 3587497, 4441366, 11747432, 12408190, 14598172]; SLC25A15 [PMID 3463959, 11747432, 12408190, 14598172]; SLC25A2 [PMID 3463959, 11747432, 12408190, 14598172]; SLC3A2 [PMID 2263616, 3463959, 6784763, 9256435, 9878049, 10080182 and 8 more]; SLC7A5 [PMID 3463959, 11747432, 12408190, 14770309, 14770310]; SLC7A6 [PMID 2263616, 3463959, 6784763, 9256435, 9878049, 10903140 and 6 more]; SLC7A7 [PMID 2263616, 3463959, 9256435, 9878049, 10080182, 10080183 and 7 more]; SUOX [PMID 3463959, 7515853, 11125020, 11747432, 12408190].
ASL controls consumption of (N(omega)-L-arginino)succinate(1-) [PMID 2263616, 3463959, 6784763, 9256435, 11747432, 12408190]; L-argininium(1+) [PMID 3463959, 11747432, 12408190]; fumarate(2-) [PMID 3463959, 11747432, 12408190].
ASL controls production of (N(omega)-L-arginino)succinate(1-) [PMID 3463959, 11747432, 12408190]; L-argininium(1+) [PMID 2263616, 3463959, 6784763, 9256435, 11747432, 12408190]; fumarate(2-) [PMID 2263616, 3463959, 6784763, 9256435, 11747432, 12408190].